Rarres2, retinoic acid receptor responder (tazarotene induced) 2 (Rattus norvegicus)
============================================================

Lipid-related gene in the LIPID MAPS Proteome Database (LMP013149). Gene ID 297073. UniProt Q5BK77.

Map Location: 4q24
GO process: brown fat cell differentiation (IEA); embryonic digestive tract development (IEA); inflammatory response (IEA); in utero embryonic development (IEA); positive regulation of fat cell differentiation (IEA); positive regulation of glucose import in response to insulin stimulus (IEA); positive regulation of macrophage chemotaxis (IEA); positive regulation of protein phosphorylation (IEA); regulation of lipid catabolic process (IEA); retinoid metabolic process (IEA)
GO component: extracellular matrix (IEA); extracellular vesicular exosome (IEA)
Domains: Retinoic acid receptor responder protein 2